HSPBP1: innate immunity interactions
Curated in InnateDB. Organism: Homo sapiens.

- APP physically associates with HSPBP1 (physical association). protein array, PMID 21832049